tributyltin
Salvelinus alpinus, Comparative Toxicogenomics Database, MeSH C011559

Tributyltin affects the activity of protein:
- CYP1A (PMID 14554102)

Interactions in context:
- tributyltin affects the reaction [CYP1A protein affects the metabolism of and affects the activity of Benzo(a)pyrene] (PMID 14554102)
